o,p'-DDT
Oryctolagus cuniculus, Comparative Toxicogenomics Database, MeSH C016340

Interactions in context:
- o,p'-DDT inhibits the reaction [Estradiol binds to ESR1 protein] (PMID 9171990)
